Proline degradation
Bacteria and Archaea, COG database 2024

Orthologous groups:
- PutA: Proline dehydrogenase (COG0506; category amino acid transport and metabolism; PDB 5KF6)
- AdhE: Acyl-CoA reductase or other NAD-dependent aldehyde dehydrogenase (COG1012; category lipid transport and metabolism; PDB 1A4S)
